O-fucosylation and C-mannosylation on TSR repeats

Organism: Plasmodium falciparum 3D7
Source: Malaria Parasite Metabolic Pathways (MPMP)

Category: Biochemistry > Lipid metabolism

Proteins in the map:
- B3GLCT: PF3D7_0310400 (TVN-junction protein 1 parasite-infected erythrocyte surface protein)
- Dolichyl-phosphate b-D-mannosyltransferase (EC 2.4.1.83): PF3D7_1141600 (dolichol-phosphate mannosyltransferase)
- DPY19 (EC 2.4.1.-): PF3D7_0806200 (dpy-19-like c-mannosyltransferase)
- GDP-fructose: GMP antiporter: PF3D7_0212000 (GDP-fructose:GMP antiporter, putative)
- heat shock protein 70: PF3D7_0818900 (PfHsp70-1)
- HSP40: PF3D7_1437900 (HSP40, subfamily A)
- POFUT2 (EC 2.4.1.221): PF3D7_0909200 (GDP-fucose protein O-fucosyltransferase 2, putative)
- prefoldin: PF3D7_0512000 (prefoldin subunit 6); PF3D7_0718500 (prefoldin subunit 3, putative); PF3D7_0904500 (prefoldin subunit 4, putative); PF3D7_0907300 (prefoldin-like protein, putative); PF3D7_1128100 (prefoldin subunit 5, putative); PF3D7_1416900 (prefoldin subunit 2, putative)
- UDP-galactose transporter, putative, UGT: PF3D7_1113300
